MNXR167540: reaction in the MetaNetX namespace

Reaction: hexadecanoate (MNXM108) + H(+) (MNXM1) + 1-(9Z-octadecenoyl)-sn-glycero-3-phosphocholine (MNXM728252) = 1-(9Z-octadecenoyl)-2-hexadecanoyl-sn-glycero-3-phosphocholine (MNXM69657) + H2O (WATER)
Mass and charge balanced.
Compounds:
- hexadecanoate (MNXM108; chebi:7896), C16H31O2, charge -1, SMILES CCCCCCCCCCCCCCCC(=O)[O-]
- H(+) (MNXM1; mnx:PROTON), H, charge 1, SMILES [H+]
- 1-(9Z-octadecenoyl)-sn-glycero-3-phosphocholine (MNXM728252; chebi:28610), C26H52NO7P, charge 0, SMILES CCCCCCCC/C=C\CCCCCCCC(=O)OC[C@@H](O)COP(=O)([O-])OCC[N+](C)(C)C
- 1-(9Z-octadecenoyl)-2-hexadecanoyl-sn-glycero-3-phosphocholine (MNXM69657; chebi:74667), C42H82NO8P, charge 0, SMILES CCCCCCCC/C=C\CCCCCCCC(=O)OC[C@H](COP(=O)([O-])OCC[N+](C)(C)C)OC(=O)CCCCCCCCCCCCCCC
- H2O (WATER; mnx:WATER), H2O, charge 0, SMILES [H]O[H]

The same reaction in each source database:
- Rhea 38847: 1-(9Z-octadecenoyl)-2-hexadecanoyl-sn-glycero-3-phosphocholine + H2O = 1-(9Z-octadecenoyl)-sn-glycero-3-phosphocholine + hexadecanoate + H(+)
